Selvaggio_etal_2020 (GINsim logical model, repository sybila/biodivine-boolean-models)


Species
- HGF: levels 0-1; fixed. Hepatocyte growth factor (HGF) is a cellular growth and mobility factor. 0 =  Absence of HGF 1 =  Presence of HGF
- EGF: levels 0-1; fixed. Epidermal growth factor (EGF) is a cellular growth factor. 0 =  Absence of EGF 1 =  Presence of EGF
- ECM: levels 0-1; fixed. Extracellular matrix (ECM) is a mesh of molecules that support physically and biochemically the surrounding cells. 0 = Soft substrate 1 = Stiff substrate
- TGFB: levels 0-1; fixed. Transforming growth factor beta-1 (TGFB) is a cytokine that regulates growth and differentiation of cells 0 = Absence of TGFB 1 = Presence of TGFB
- IL6: levels 0-1; fixed. Interleukin-6 (IL6) is cytokine involved in pro-inflammatory signaling. It has been linked to EMT in human cervical carcinoma (Miao et al 2014) 0 =  Absence of IL6 1 =  Presence of IL6
- DELTA: levels 0-1; fixed. Delta-like protein 1 (DELTA) transmembrane ligand protein of NOTCH receptors 0 = Absence of Delta 1 = Presence of Delta
- RPTP_L: levels 0-1; fixed. Receptor-type tyrosine-protein phosphatase (PTPR) 0 =  Absence of RPTPL 1 =  Presence of RPTPL
- FAT4_L: levels 0-1; fixed. FAT4-Cadherin ligand 0 =  Absence of FAT4L 1 =  Presence of FAT4L
- ROS: levels 0-1; fixed. Reactive oxygen species present in the extracellular micro-environment. 0 =  Absence of ROS 1 =  Presence of ROS
- WNT: levels 0-1; fixed. WNTs are a wide family of glycoproteins involed in stemness and development 0 = WNT Absence 1 = WNT Presence
- Epidermal growth factor receptor: symbol EGFR; levels 0-1. "Epidermal growth factor receptor http://www.uniprot.org/uniprot/P00533  Receptor tyrosine kinase binding ligands of the EGF family   0 = inactive 1 = active, ligand binding dimer formation and autophosphorylation"
- Hepatocyte growth factor receptor: symbol HGFR; levels 0-1. "Hepatocyte growth factor receptor http://www.uniprot.org/uniprot/P08581  Receptor tyrosine kinase that transduces signals from the extracellular matrix into the cytoplasm by binding to hepatocyte growth factor/HGF ligand  0 = inactive 1 = active, ligand binding dimer formation and autophosphorylation"
- ITG_AB: levels 0-1. "Integrins are transmembrane receptors composed of 2 subunit (alpha and beta) capable of interact and adhere to the ECM. the combination of the different alpha and beta subunits specify the type of ligand (e.g. fibronectin, vitronectin, collagen and laminin.).  0 = normal integrin binding to the ECM 1 = high affinity binding to the ECM, increased avidity for ligand (RAP1 =1)"
- FAK_SRC: levels 0-2. Focal adhesion kinase 1 (FAK) and Proto-oncogene tyrosine-protein kinase (SRC) are  non-receptor tyrosine kinases, fundamental in cell migration and involved in different signal pathways. Upon integrin signaling FAK Tyr-397 is phosphorylated thus promoting interaction with SRC and SRC family members, leading to phosphorylation at Tyr-576, Tyr-577 and at additional tyrosine residues. FAK and SRC thus form a complex which plays an important role in cytoskeleton organization and migration.  0 = inactive 1 = partial activation of the 2 kinases and formation of the FAK_SRC complex kinase 2 = full a
- RAS: levels 0-1. Small GTPase HRas and KRas. Alternates between GDP and GTP bound, with the latter triggering signaling cascades such as the mitogen activated protein cascade  0 = inactive, GDP-bound 1 = active, GTP-bound
- RAF proto-oncogene serine/threonine-protein kinase: symbol RAF1; levels 0-1. RAF proto-oncogene serine/threonine-protein kinase (RAF1) belongs to the MAPK pathway and acts as link between RAS and the following kinases MEK/ERK.  0 = inactive 1 = phosphorylated, kinase domain active
- Dual specificity mitogen-activated protein kinase kinase 1: symbol MEK; levels 0-1. Dual specificity mitogen-activated protein kinase kinase 1 (MEK) it regulates ERK integrating several biochemical inputs  0 = inactive 1 = phosphorylated, kinase domain active
- Mitogen-activated protein kinase 3/1: symbol ERK; levels 0-1. Mitogen-activated protein kinase 3/1 (ERK1/ERK2) it regulates several transcription factors (e.g. CREB, MYC)  0 = inactive 1 = phosphorylated, kinase domain active
- Phosphatidylinositol 3-kinase: symbol PI3K; levels 0-1. Phosphoinositide-3-kinase (PI3K) that phosphorylates PtdIns (Phosphatidylinositol), PtdIns4P (Phosphatidylinositol 4-phosphate) and PtdIns(4,5)P2 (Phosphatidylinositol 4,5-bisphosphate) to generate phosphatidylinositol 3,4,5-trisphosphate (PIP3)  0 = inactive 1 = kinase active, generates PIP3
- Integrin-linked protein kinase: symbol ILK; levels 0-1. Integrin-linked protein kinase (ILK) regulates integrin mediated signaling.  0 = inactive 1 = kinase active
- RAC-alpha serine/threonine-protein kinase: symbol AKT; levels 0-1. RAC-alpha serine/threonine-protein kinases (AKT1/2) regulate many processes including proliferation, cell survival and growth. The full activation is obtained only if the kinase domain (Thr-308) and the two other in the C-terminal regulatory region (Ser-473 and Tyr-474) are phosphorylated.  0 = inactive 1 = phosphorylated, kinase domain active
- Glycogen synthase kinase-3 beta: symbol GSK3B; levels 0-1. Glycogen synthase kinase-3 beta (GSK3Beta) is a constitutively active protein kinase. It is involved in cell migration due to its role in phosphorylating Beta-catenin thus targeting it for degradation.  0 = inactive 1 = active kinase
- Segment polarity protein dishevelled homolog 2: symbol DVL; levels 0-1. Segment polarity protein dishevelled homolog 2 (DVL) participates in canonical and non-canonical Wnt signaling by binding to frizzled  receptors and transducing signal to down-stream effectors.  0 = inactive 1 = active, phosphorylated
- Casein kinase I isoform epsilon: symbol CK1; levels 0-1. Casein kinase I isoform epsilon (CK1) phosphorylates DVL1 and DVL2 thu activating the Wnt signal pathway.  0 = inactive 1 = kinase active
- Protocadherin Fat 4: symbol FAT4; levels 0-1. Protocadherin FAT4 is a calcium-dependent adhesion protein which works as inhibitor of YAP1 induction.  0 = inactive 1 = active, ligand bound
- Serine/threonine-protein kinase LATS1/2: symbol LATS; levels 0-1. Large tumor suppressor LATS1/2 are serine/threonine-protein kinases LATS1/2 which negatively regulates the Hippo signaling pathway by phopshorylating YAP1 and inhibiting its translocation into the nucleus.  0 = inactive 1 = phosphorylated active
- Neurogenic locus notch homolog protein 1: symbol NOTCH; levels 0-1. Neurogenic locus notch homolog protein 1 (NOTCH) is a receptor that regulates interaction between adjacent cells binding the cognate membrane bound ligands Jagged1, Jagged2 and Delta1. Upon ligand  binding the notch intracellular domain (NICD) is released and forms a transcriptional activator complex.  0 = inactive 1 = active, delta ligand binding
- YAP_TAZ: levels 0-1. Transcriptional coactivator YAP1 and WW domain-containing transcription regulator protein 1 (TAZ) are transcriptional regulator are targets of the Hippo pathway. Phosphorylation of YAP1 by LATS1/2 inhibits its translocation into the nucleus, upon release of the Hippo pathway they localize in the nucleus and activate cell growth and proliferation.  0 = localized at cytoplasm 1 = localized at nucleus
- RPTP: levels 0-1. Receptor-type tyrosine-protein phosphatase (PTPR).  0 = inactive, not expressed 1 = active, homologous RPTP binding dimer formation
- Ras-related protein Rap-1A/B: symbol RAP1; levels 0-1. Ras-related protein Rap-1A/B (Rap1) is involved in cell adhesion and cell junction formation by increasing ITG_AB avidity for substrate.  0 = inactive 1 = activate, guanine nucleotide-exchange factors (as C3G)
- TGFBR: levels 0-1. TGFBeta receptor type-1/2 (TGFBR) are a transmembrane serine/threonine kinase which transduces the TFGBs signal to regulate growth and differentiation of cells.  0 = inactive 1 = active, ligand binding, dimer formation and autophosphorylation
- Tyrosine-protein kinase JAK1/2: symbol JAK; levels 0-1. Janus Kinase (JAK1/2)  is a Tyrosine-protein kinase involved in the IFNalpha/beta/gamma and IL6 signaling by phosphorylating STATs protein family.  0 = inactive 1 = kinase active, phosphorylated on Tyr residues
- CTNN1: symbol BCat; levels 0-1. Catenin beta-1 (Beta-catenin) is a cell adhesion and transcription regulator protein. It commonly localizes at the adherens junction where it binds E-Cadherin. The cytoplasmic fraction is tagged for degradation by GSK3Beta. Upon singaling (e.g. WNT) there is a phosphorylation of Beta-catenin and accumulation in the cytoplasm/nucleus where it regulates transcription.  0 = not  at the nucleus (membrane bound and constantly degraded) 1 = nuclear localization
- Nuclear_factor_NFkappaB: symbol NFkB; levels 0-1. Nuclear factor NF-kappa-Beta (NFkB) is a homo- or heterodimeric complex formed that regulates transcription, cytokines production and stress response.  0 = inactive, constantly degraded 1 = active phosphorylated and subunit localizednucleus
- Mothers_against_decapentaplegic_homolog_2_4: symbol SMAD; levels 0-1. Mothers against decapentaplegic homolog 2 (SMAD2/4) are proteins, which work as transducers of the TGFB receptor signaling.  0 = cytoplasmic and transcriptionally inactive 1 = active complex formation SMAD2/4
- Signal transducer and activator of transcription 3: symbol STAT3; levels 0-1. Signal transducer and activator of transcription 3 (STAT3) signal transducer and transcription activator that mediates cellular responses to interleukins and interferon. Upon tyrosine phosphorylation it forms a dimer and translocate in the  nucleus.  0 = cytoplasmic transcriptionally inactive 1 = active dimer formation and localized at nucleus
- Mitogen_activated_protein_kinase_8_9: symbol JNK; levels 0-1. c-Jun N-Terminal Kinase 8/9 (JNK1/2) are a serine/threonine-protein kinase responsive to extracellular stress stimuli such as cytokines, heatshock or physical stress.  0 = inactive 1 = phosphorylated active
- Hypoxia-inducible factor 1-alpha: symbol HIF1a; levels 0-1. Hypoxia-inducible factor 1-alpha (HIF1a) is a master regulator in hypoxic conditions of more than 40 genes.  0 = inactive 1 = active, induces gene expression
- Serine/threonine-protein kinase PAK 1: symbol PAK; levels 0-1. P21 (RAC1) Activated Kinase 1 (PAK1) plays a pivotal role in cell adhesion and migration, acting downstream of integrins.  0 = inactive 1 = phosphorylated active
- Recombining binding protein suppressor of hairless: symbol CSL; levels 0-1. Recombining binding protein suppressor of hairless (CSL) can act as gene expression repressor when alone, or as activator if bound to NICD.  0 = inactive 1 = active as transcription factor when bound to Notch intracellular domain
- TCF_LEF: levels 0-1. Transcription factor 4  (TCF4) and Lymphoid enhancer-binding factor 1 (LEF1). Participates in the Wnt signaling pathway. Activates transcription of target genes in the presence of cytoplasmic Beta-catenin.  0 = inactive 1 = active and localized  nucleus
- Zinc finger protein SNAI1: symbol SNAIL; levels 0-1. Zinc finger protein SNAI1 (SNAIL) binds to 3 E-boxes of the E-cadherin/CDH1 gene promoter repressing its expression. Snail phosphorylation status regulates its trafficking: Ser 104 and 107 sites phosphorylated by GSK3Beta facilitate Snail nuclear exit; in the cytosol, Ser 96 and 100 phosphorylation (also by GSK3Beta) induce ubiquitination and degradation; the C-terminus of Snail can be phosphorylated by PAK1 increasing the nuclear residence. Interaction of Snail with Lysil oxidase-like 2 (LOXL2) and oxidation of Lys 98 and 137 affect the repressing capacity of SNAIL.  0 = not expressed 1 = exp
- Zinc finger protein SNAI2: symbol SLUG; levels 0-1. Zinc finger protein SNAI2 (SLUG). Transcriptional repressor of E-Cadherin/CDH1 transcription via binding to E-box elements on the promoter.  0 = not expressed 1 = expressed
- Zinc finger E-box-binding homeobox 1/2: symbol ZEB; levels 0-1. Zinc finger E-box-binding homeobox 1/2 (ZEB 1/2) repressor of E-cadherin transcription via binding to the E box (5'-CANNTG-3').  0 = not expressed 1 = expressed
- microRNA 200a/b/c: symbol miR200; levels 0-1. miR200 is a family of microRNA highly present in epithelial tissue which regulates gene transcription. In particular, targets ZEB1/2 expression.  0 = not expressed 1 = expressed
- Cadherin_1: symbol ECad; levels 0-1. Cadherin-1 (E-Caderin) is a calcium-dependent cell adhesion molecule which localizes on the membrane anchoring actin microfilaments through alpha-, beta- and gamma-catenin forming adherens junction.  0  = not expressed 1 = expressed and present in the cytoplasm
- Cadherin_1: symbol ECad_AJ; levels 0-2. Cadherin-1 (E-Caderin) is a calcium-dependent cell adhesion molecule which localizes on the membrane anchoring actin microfilaments through alpha-, beta- and gamma-catenin forming adherens junction.  0 = not at the membrane 1 = localized at the membrane together with BCat, but rapidly internalized 2 = localized at the membrane and stabilized by p120
- CTNN1: symbol BCat_AJ; levels 0-1. Catenin beta-1 (Beta-catenin) is a cell adhesion and transcription regulator protein. It commonly localizes at the adherens junction where it binds E-Cadherin, the cytoplasmic fraction is tagged for degradation by GSK3Beta. Upon signaling (e.g. WNT) there is a phosphorylation of Beta-catenin and  and accumulation in the cytoplasm/nucleus where it regulates transcription.  0 = not at the membrane 1 = localized at the membrane
- Catenin delta-1: symbol p120_AJ; levels 0-1. Catenin delta-1 (p120-Catenin) associates with C-, E- and N-cadherins, increasing their membrane stability (by shielding important phosphorylation sites) thus strenghtening the adherens junction.  0 = not at the membrane 1 = localized at the membrane
- AJ: levels 0-2. Epithelial phenotype output. Adherens Junction Cell-Cell contact.  0 = lack of adherens junction formation 1 = E-Cadherin expressed 2 = adherens junction formation, complex E-cadherin-Beta-catenin-p120 at the membrane
- FA: levels 0-3. Mesenchymal phenotype output. Focal Adhesion formation between Cell and ECM.  0 = lack of migratory capacity 1 = PAK1 or FAK_SRC activation, stress fiber formation 2 = PAK1 and FAK_SRC activation, Focal adhesion recycling 3 = PAK1 and FAK_SRC and ITG_AB, Focal adhesions, migration over stiff surface

Logical rules
- Epidermal growth factor receptor: level 1 if (EGF or (FAK_SRC:2 and ITG_AB) or TGFBR) and not RPTP; otherwise 0
   inputs: FAK_SRC (activates), ITG_AB (activates), EGF (activates), TGFBR (activates), RPTP (inhibits)
- Hepatocyte growth factor receptor: level 1 if (HGF or ITG_AB) and not RPTP; otherwise 0
   inputs: HGF (activates), ITG_AB (activates), RPTP (inhibits)
- ITG_AB: level 1 if ECM and RAP1; otherwise 0
   inputs: ECM (activates), Ras-related protein Rap-1A/B (activates)
- FAK_SRC: level 2 if (ROS and ITG_AB) or (ITG_AB and HGFR and EGFR); level 1 if (ROS and not ITG_AB) or ((EGFR or HGFR) and not ITG_AB) or (ITG_AB and not (ROS or (EGFR and HGFR))); otherwise 0
   inputs: Epidermal growth factor receptor (activates), ITG_AB (activates), Hepatocyte growth factor receptor (activates), ROS (activates)
- RAS: level 1 if EGFR or FAK_SRC or JAK or HGFR or TGFBR; otherwise 0
   inputs: Epidermal growth factor receptor (activates), FAK_SRC (activates), Hepatocyte growth factor receptor (activates), Tyrosine-protein kinase JAK1/2 (activates), TGFBR (activates)
- RAF proto-oncogene serine/threonine-protein kinase: level 1 if RAS; otherwise 0
   inputs: RAS (activates)
- Dual specificity mitogen-activated protein kinase kinase 1: level 1 if RAF1; otherwise 0
   inputs: RAF proto-oncogene serine/threonine-protein kinase (activates)
- Mitogen-activated protein kinase 3/1: level 1 if MEK; otherwise 0
   inputs: Dual specificity mitogen-activated protein kinase kinase 1 (activates)
- Phosphatidylinositol 3-kinase: level 1 if RAS or FAK_SRC; otherwise 0
   inputs: RAS (activates), FAK_SRC (activates)
- Integrin-linked protein kinase: level 1 if ITG_AB and PI3K; otherwise 0
   inputs: ITG_AB (activates), Phosphatidylinositol 3-kinase (activates)
- RAC-alpha serine/threonine-protein kinase: level 1 if PI3K and ILK; otherwise 0
   inputs: Integrin-linked protein kinase (activates), Phosphatidylinositol 3-kinase (activates)
- Glycogen synthase kinase-3 beta: level 1 if not AKT and not ERK and not DVL; otherwise 0
   inputs: RAC-alpha serine/threonine-protein kinase (inhibits), Mitogen-activated protein kinase 3/1 (inhibits), Segment polarity protein dishevelled homolog 2 (inhibits)
- Segment polarity protein dishevelled homolog 2: level 1 if CK1 and YAP_TAZ; otherwise 0
   inputs: YAP_TAZ (activates), Casein kinase I isoform epsilon (activates)
- Casein kinase I isoform epsilon: level 1 if WNT; otherwise 0
   inputs: WNT (activates)
- Protocadherin Fat 4: level 1 if FAT4_L and not ERK; otherwise 0
   inputs: FAT4_L (activates), Mitogen-activated protein kinase 3/1 (inhibits)
- Serine/threonine-protein kinase LATS1/2: level 1 if (FAT4 or (ECad_AJ and BCat_AJ)) and not PI3K; otherwise 0
   inputs: CTNN1 (BCat_AJ) (activates), Cadherin_1 (ECad_AJ) (activates), Protocadherin Fat 4 (activates), Phosphatidylinositol 3-kinase (inhibits)
- Neurogenic locus notch homolog protein 1: level 1 if DELTA; otherwise 0
   inputs: DELTA (activates)
- YAP_TAZ: level 1 if not LATS; otherwise 0
   inputs: Serine/threonine-protein kinase LATS1/2 (inhibits)
- RPTP: level 1 if RPTP_L and not FAK_SRC:2 and not ROS; otherwise 0
   inputs: FAK_SRC (inhibits), RPTP_L (activates), ROS (inhibits)
- Ras-related protein Rap-1A/B: level 1 if FAK_SRC or (ECad_AJ:2 and not p120_AJ); otherwise 0
   inputs: FAK_SRC (activates), Catenin delta-1 (inhibits), Cadherin_1 (ECad_AJ) (activates)
- TGFBR: level 1 if TGFB; otherwise 0
   inputs: TGFB (activates)
- Tyrosine-protein kinase JAK1/2: level 1 if IL6 or EGFR; otherwise 0
   inputs: Epidermal growth factor receptor (activates), IL6 (activates)
- CTNN1 (BCat): level 1 if not GSK3B or not BCat_AJ or HGFR; otherwise 0
   inputs: CTNN1 (BCat_AJ) (inhibits), Hepatocyte growth factor receptor (activates), Glycogen synthase kinase-3 beta (inhibits)
- Nuclear_factor_NFkappaB: level 1 if AKT or CSL or ROS or TGFBR; otherwise 0
   inputs: RAC-alpha serine/threonine-protein kinase (activates), Recombining binding protein suppressor of hairless (activates), ROS (activates), TGFBR (activates)
- Mothers_against_decapentaplegic_homolog_2_4: level 1 if TGFBR and YAP_TAZ; otherwise 0
   inputs: YAP_TAZ (activates), TGFBR (activates)
- Signal transducer and activator of transcription 3: level 1 if JAK or FAK_SRC; otherwise 0
   inputs: FAK_SRC (activates), Tyrosine-protein kinase JAK1/2 (activates)
- Mitogen_activated_protein_kinase_8_9: level 1 if (TGFBR or ROS or FAK_SRC) and not RPTP; otherwise 0
   inputs: FAK_SRC (activates), ROS (activates), TGFBR (activates), RPTP (inhibits)
- Hypoxia-inducible factor 1-alpha: level 1 if NFkB and STAT3; otherwise 0
   inputs: Nuclear_factor_NFkappaB (activates), Signal transducer and activator of transcription 3 (activates)
- Serine/threonine-protein kinase PAK 1: level 1 if FAK_SRC or PI3K; otherwise 0
   inputs: FAK_SRC (activates), Phosphatidylinositol 3-kinase (activates)
- Recombining binding protein suppressor of hairless: level 1 if NOTCH and not DVL; otherwise 0
   inputs: Neurogenic locus notch homolog protein 1 (activates), Segment polarity protein dishevelled homolog 2 (inhibits)
- TCF_LEF: level 1 if BCat; otherwise 0
   inputs: CTNN1 (BCat) (activates)
- Zinc finger protein SNAI1: level 1 if (SMAD or ERK or CSL or JNK or NFkB) and (not GSK3B or HIF1a) and (not GSK3B or PAK or STAT3) and (not TCF_LEF or SMAD or (ERK and CSL and JNK) or (ERK and CSL and NFkB) or (ERK and JNK and NFkB) or (CSL and JNK and NFkB)); otherwise 0
   inputs: Nuclear_factor_NFkappaB (activates), Hypoxia-inducible factor 1-alpha (activates), Glycogen synthase kinase-3 beta (inhibits), Mitogen-activated protein kinase 3/1 (activates), Serine/threonine-protein kinase PAK 1 (activates), Recombining binding protein suppressor of hairless (activates), TCF_LEF (inhibits), Mothers_against_decapentaplegic_homolog_2_4 (activates), Signal transducer and activator of transcription 3 (activates), Mitogen_activated_protein_kinase_8_9 (activates)
- Zinc finger protein SNAI2: level 1 if (TCF_LEF or ERK or CSL or HIF1a) and not miR200 and not GSK3B; otherwise 0
   inputs: Hypoxia-inducible factor 1-alpha (activates), Glycogen synthase kinase-3 beta (inhibits), Mitogen-activated protein kinase 3/1 (activates), Recombining binding protein suppressor of hairless (activates), TCF_LEF (activates), microRNA 200a/b/c (inhibits)
- Zinc finger E-box-binding homeobox 1/2: level 1 if not miR200 and (SNAIL or SLUG); otherwise 0
   inputs: Zinc finger protein SNAI2 (activates), Zinc finger protein SNAI1 (activates), microRNA 200a/b/c (inhibits)
- microRNA 200a/b/c: level 1 if not ZEB and not SNAIL; otherwise 0
   inputs: Zinc finger E-box-binding homeobox 1/2 (inhibits), Zinc finger protein SNAI1 (inhibits)
- Cadherin_1 (ECad): level 1 if (not SNAIL or miR200) and not SLUG and not ZEB; otherwise 0
   inputs: Zinc finger protein SNAI2 (inhibits), Zinc finger E-box-binding homeobox 1/2 (inhibits), Zinc finger protein SNAI1 (inhibits), microRNA 200a/b/c (activates)
- Cadherin_1 (ECad_AJ): level 2 if ECad and BCat_AJ and (RPTP or not FAK_SRC); level 1 if ECad and not BCat_AJ and (RPTP or not FAK_SRC); otherwise 0
   inputs: CTNN1 (BCat_AJ) (activates), FAK_SRC (inhibits), Cadherin_1 (ECad) (activates), RPTP (activates)
- CTNN1 (BCat_AJ): level 1 if ECad_AJ and not JNK and (RPTP or not FAK_SRC); otherwise 0
   inputs: FAK_SRC (inhibits), Cadherin_1 (ECad_AJ) (regulates), Mitogen_activated_protein_kinase_8_9 (inhibits), RPTP (activates)
- Catenin delta-1: level 1 if ECad_AJ and not CK1 and (RAP1 or p120_AJ); otherwise 0
   inputs: Catenin delta-1 (activates), Cadherin_1 (ECad_AJ) (activates), Ras-related protein Rap-1A/B (activates), Casein kinase I isoform epsilon (inhibits)
- AJ: level 2 if ECad and ECad_AJ; level 1 if ECad and not ECad_AJ; otherwise 0
   inputs: Cadherin_1 (ECad_AJ) (activates), Cadherin_1 (ECad) (activates)
- FA: level 3 if ITG_AB and FAK_SRC and PAK; level 2 if FAK_SRC and PAK; level 1 if FAK_SRC or PAK; otherwise 0
   inputs: FAK_SRC (activates), ITG_AB (activates), Serine/threonine-protein kinase PAK 1 (activates)